# Kng1
Organism: Mus musculus
Protein name: Kininogen-1

Receptors in cell-cell communication lists:
- Bdkrb2 (B2 bradykinin receptor): listed by Cain 2020, CellChatDB v2, ConnectomeDB2025, Ding 2016, LIANA mouse consensus, NicheNet v1, OmniPath ligrecextra, Yuzwa 2016; BRADYKININ signalling; secreted signaling; KEGG: mmu04080; inferred from the human pair; stimulation; PMID 34518695, 35132089, 8302267, 8063797, 9203620, 28966616
- Bdkrb1 (B1 bradykinin receptor): listed by Cain 2020, CellChatDB v2, ConnectomeDB2025, Ding 2016, LIANA mouse consensus, NicheNet v1, OmniPath ligrecextra; BRADYKININ signalling; secreted signaling; KEGG: mmu04080; inferred from the human pair; stimulation; PMID 10422787, 34518695, 8063797, 9111052, 8856107, 9313952, 8735629
- Plaur (Urokinase plasminogen activator surface receptor): listed by Baccin 2020, Cain 2020, ConnectomeDB2025, LIANA mouse consensus, NicheNet v1, OmniPath ligrecextra; inferred from the human pair; predicted; secreted ligand; curators' verdict: irrelevant; PMID 14764580
- Gp1ba (Platelet glycoprotein Ib alpha chain): listed by Cain 2020, ConnectomeDB2025, LIANA mouse consensus, NicheNet v1, OmniPath ligrecextra; inferred from the human pair; predicted; PMID 9269768
- Itgb2 (Integrin beta-2): listed by Cain 2020, ConnectomeDB2025, Ding 2016, LIANA mouse consensus, NicheNet v1; inferred from the human pair; predicted; PMID 10845911
- Rxfp4 (Relaxin-3 receptor 2): listed by Cain 2020, ConnectomeDB2025, LIANA mouse consensus, NicheNet v1, OmniPath ligrecextra; inferred from the human pair; predicted; PMID 14530218
- Sdc2 (Syndecan-2): listed by Baccin 2020, Cain 2020, LIANA mouse consensus, NicheNet v1, OmniPath ligrecextra; predicted; secreted ligand; curators' verdict: correct; PMID 32196115, 10843988
- Gpr135 (G protein-coupled receptor 135): listed by Cain 2020, LIANA mouse consensus, NicheNet v1, OmniPath ligrecextra; stimulation; PMID 14530218, 1374385
- Cd93 (Complement component C1q receptor): listed by Cain 2020, LIANA mouse consensus, OmniPath ligrecextra; PMID 8710908, 12213329
- Itgam (Integrin alpha-M): listed by Cain 2020, ConnectomeDB2025, LIANA mouse consensus; inferred from the human pair; PMID 10845911
- Mtnr1a (Melatonin receptor type 1A): listed by LIANA mouse consensus, NicheNet v1, OmniPath ligrecextra; predicted; PMID 32196115
- Adra2a (Alpha-2A adrenergic receptor): listed by LIANA mouse consensus, OmniPath ligrecextra; PMID 32196115
- Ackr3 (Atypical chemokine receptor 3): listed by NicheNet v1; predicted
- Agtr1a (Type-1 angiotensin II receptor A): listed by NicheNet v1; predicted
- Agtr2 (Type-2 angiotensin II receptor): listed by NicheNet v1; predicted
- Aplnr (Apelin receptor): listed by NicheNet v1; predicted
- Avpr1a (Vasopressin V1a receptor): listed by NicheNet v1; predicted
- Avpr1b (Vasopressin V1b receptor): listed by NicheNet v1; predicted
- C3ar1 (C3a anaphylatoxin chemotactic receptor): listed by NicheNet v1; predicted
- C5ar1 (C5a anaphylatoxin chemotactic receptor 1): listed by NicheNet v1; predicted
- Cckar (Cholecystokinin receptor type A): listed by NicheNet v1; predicted
- Cckbr (Gastrin/cholecystokinin type B receptor): listed by NicheNet v1; predicted
- Ccr1 (C-C chemokine receptor type 1): listed by NicheNet v1; predicted
- Ccr10 (C-C chemokine receptor type 10): listed by NicheNet v1; predicted
- Ccr2 (C-C chemokine receptor type 2): listed by NicheNet v1; predicted
- Ccr3 (Probable C-C chemokine receptor type 3): listed by NicheNet v1; predicted
- Ccr4 (C-C chemokine receptor type 4): listed by NicheNet v1; predicted
- Ccr5 (C-C chemokine receptor type 5): listed by NicheNet v1; predicted
- Ccr6 (C-C chemokine receptor type 6): listed by NicheNet v1; predicted
- Ccr7 (C-C chemokine receptor type 7): listed by NicheNet v1; predicted
- Ccr8 (C-C chemokine receptor type 8): listed by NicheNet v1; predicted
- Ccr9 (C-C chemokine receptor type 9): listed by NicheNet v1; predicted
- Cxcr1 (C-X-C chemokine receptor type 1): listed by NicheNet v1; predicted
- Cxcr2 (C-X-C chemokine receptor type 2): listed by NicheNet v1; predicted
- Cxcr3 (C-X-C chemokine receptor type 3): listed by NicheNet v1; predicted
- Cxcr4 (C-X-C chemokine receptor type 4): listed by NicheNet v1; predicted
- Cxcr5 (C-X-C chemokine receptor type 5): listed by NicheNet v1; predicted
- Cxcr6 (C-X-C chemokine receptor type 6): listed by NicheNet v1; predicted
- D3YYP8: listed by OmniPath ligrecextra; PMID 10845911
- E9Q604: listed by OmniPath ligrecextra; PMID 32196115, 10845911
- Ednra (Endothelin-1 receptor): listed by NicheNet v1; predicted
- Ednrb (Endothelin receptor type B): listed by NicheNet v1; predicted
- Elane (Neutrophil elastase): listed by Ding 2016
- F11 (Coagulation factor XI): listed by Ding 2016
- F2r (Proteinase-activated receptor 1): listed by NicheNet v1; predicted
- F2rl1 (Proteinase-activated receptor 2): listed by NicheNet v1; predicted
- F2rl2 (Proteinase-activated receptor 3): listed by NicheNet v1; predicted
- F2rl3 (Proteinase-activated receptor 4): listed by NicheNet v1; predicted
- Fpr1 (N-formyl peptide receptor 1): listed by NicheNet v1; predicted
- Fpr2 (Formyl peptide receptor 2): listed by NicheNet v1; predicted
- G5E8D5: listed by OmniPath ligrecextra; PMID 32196115
- Galr1 (Galanin receptor type 1): listed by NicheNet v1; predicted
- Galr2 (Galanin receptor type 2): listed by NicheNet v1; predicted
- Galr3 (Galanin receptor type 3): listed by NicheNet v1; predicted
- Gcgr (Glucagon receptor): listed by NicheNet v1; predicted
- Ghsr (Growth hormone secretagogue receptor type 1): listed by NicheNet v1; predicted
- Gnrhr (Gonadotropin-releasing hormone receptor): listed by NicheNet v1; predicted
- Grm4 (Metabotropic glutamate receptor 4): listed by NicheNet v1; predicted
- Grm7 (Metabotropic glutamate receptor 7): listed by LIANA mouse consensus
- Grpr (Gastrin-releasing peptide receptor): listed by NicheNet v1; predicted
- Hcrtr1 (Orexin/Hypocretin receptor type 1): listed by NicheNet v1; predicted
- Hcrtr2 (Orexin receptor type 2): listed by NicheNet v1; predicted
- Hrh1 (Histamine H1 receptor): listed by NicheNet v1; predicted
- Hrh3 (Histamine H3 receptor): listed by NicheNet v1; predicted
- Hrh4 (Histamine H4 receptor): listed by NicheNet v1; predicted
- Htr1a (5-hydroxytryptamine receptor 1A): listed by NicheNet v1; predicted
- Htr1b (5-hydroxytryptamine receptor 1B): listed by NicheNet v1; predicted
- Htr1d (5-hydroxytryptamine receptor 1D): listed by NicheNet v1; predicted
- Htr1f (5-hydroxytryptamine receptor 1F): listed by NicheNet v1; predicted
- Htr2a (5-hydroxytryptamine receptor 2A): listed by NicheNet v1; predicted
- Htr2b (5-hydroxytryptamine receptor 2B): listed by NicheNet v1; predicted
- Htr2c (5-hydroxytryptamine receptor 2C): listed by NicheNet v1; predicted
- Htr5a (5-hydroxytryptamine receptor 5A): listed by NicheNet v1; predicted
- Kiss1r (KiSS-1 receptor): listed by NicheNet v1; predicted
- Klkb1 (Plasma kallikrein): listed by Ding 2016
- Lpar1 (Lysophosphatidic acid receptor 1): listed by NicheNet v1; predicted
- Lpar2 (Lysophosphatidic acid receptor 2): listed by NicheNet v1; predicted
- Lpar4 (Lysophosphatidic acid receptor 4): listed by NicheNet v1; predicted
- Mchr1 (Melanin-concentrating hormone receptor 1): listed by NicheNet v1; predicted
- Mtnr1b (Melatonin receptor type 1B): listed by NicheNet v1; predicted
- Nmbr (Neuromedin-B receptor): listed by NicheNet v1; predicted
- Nmur1 (Neuromedin-U receptor 1): listed by NicheNet v1; predicted
- Nmur2 (Neuromedin-U receptor 2): listed by NicheNet v1; predicted
- Npbwr1 (Neuropeptides B/W receptor type 1): listed by NicheNet v1; predicted
- Npffr1: listed by NicheNet v1; predicted
- Npffr2 (Neuropeptide FF receptor 2): listed by NicheNet v1; predicted
- Npsr1 (Neuropeptide S receptor): listed by NicheNet v1; predicted
- Npy1r (Neuropeptide Y receptor type 1): listed by NicheNet v1; predicted
- Npy2r (Neuropeptide Y receptor type 2): listed by NicheNet v1; predicted
- Npy4r (Neuropeptide Y receptor type 4): listed by NicheNet v1; predicted
- Npy5r (Neuropeptide Y receptor type 5): listed by NicheNet v1; predicted
- Ntsr1 (Neurotensin receptor type 1): listed by NicheNet v1; predicted
- Ntsr2 (Neurotensin receptor type 2): listed by NicheNet v1; predicted
- Oprd1 (Delta-type opioid receptor): listed by NicheNet v1; predicted
- Oprk1 (Kappa-type opioid receptor): listed by NicheNet v1; predicted
- Oprl1 (Nociceptin receptor): listed by NicheNet v1; predicted
- Oprm1 (Mu-type opioid receptor): listed by NicheNet v1; predicted
- Oxtr (Oxytocin receptor): listed by NicheNet v1; predicted
- P2ry14 (P2Y purinoceptor 14): listed by NicheNet v1; predicted
- Plg (Plasminogen): listed by Ding 2016
- Prokr1 (Prokineticin receptor 1): listed by NicheNet v1; predicted
- Prokr2 (Prokineticin receptor 2): listed by NicheNet v1; predicted
- Ptgdr2 (Prostaglandin D2 receptor 2): listed by NicheNet v1; predicted
- Q3U1U4: listed by OmniPath ligrecextra; PMID 32196115, 10845911
- Qrfpr (Pyroglutamylated RF-amide peptide receptor): listed by NicheNet v1; predicted
- Rxfp3 (Relaxin-3 receptor 1): listed by NicheNet v1; predicted
- Sstr1 (Somatostatin receptor type 1): listed by NicheNet v1; predicted
- Sstr2 (Somatostatin receptor type 2): listed by NicheNet v1; predicted
- Sstr3 (Somatostatin receptor type 3): listed by NicheNet v1; predicted
- Sstr4 (Somatostatin receptor type 4): listed by NicheNet v1; predicted
- Sstr5 (Somatostatin receptor type 5): listed by NicheNet v1; predicted
- Tacr1 (Substance-P receptor): listed by NicheNet v1; predicted
- Tacr2 (Substance-K receptor): listed by NicheNet v1; predicted
- Tacr3 (Neuromedin-K receptor): listed by NicheNet v1; predicted
- Trhr (Thyrotropin-releasing hormone receptor): listed by NicheNet v1; predicted
- Uts2r (Urotensin-2 receptor): listed by NicheNet v1; predicted
- Xcr1 (Chemokine XC receptor 1): listed by NicheNet v1; predicted